Organism: Cavia porcellus
EC: 1.2.3.1, 1.17.3.-
Specific function: Oxidase with broad substrate specificity, oxidizing aromatic azaheterocycles, such as phthalazine, as well as aldehydes, such as benzaldehyde and retinal.
Domains: Ald_Xan_dh_C (PF01315), Ald_Xan_dh_C2 (PF02738), CO_deh_flav_C (PF03450), FAD_binding_5 (PF00941), Fer2 (PF00111), Fer2_2 (PF01799)

Associated metabolites
Phthalazine

Gene Ontology
Biological process: drug metabolic process
Cellular component: cytosol
Molecular function: electron carrier activity; protein homodimerization activity; flavin adenine dinucleotide binding; retinal oxidase activity; heptaldehyde:oxygen oxidoreductase activity; geranial:oxygen oxidoreductase activity; iron ion binding; FAD binding; aldehyde oxidase activity; 2 iron, 2 sulfur cluster binding; molybdopterin cofactor binding

References
PMID 23263164, PMID 21993624

Protein: Aldehyde oxidase 2 (gene AOX2, UniProt H9TB19, HMDBP14041); also called Aldehyde oxidase homolog 3, Azaheterocycle hydroxylase 2